BC005537: innate immunity interactions
Curated in InnateDB. Organism: Mus musculus.

- Complex of 291 interactors (physical association; G3bp1 rna, Mug1 rna, Sepsecs rna, Kif24 rna, Rtn3 rna, Tmem210 rna, Bpifb5 rna, Bcas1 rna, Mamld1 rna, 4933411K16Rik rna, Mfge8 rna, Tead3 rna, Cope rna, P4htm rna, Dnttip1 rna, Rab11fip2 rna, Dnajc10 rna, Src rna, Fbxo28 rna, Fstl4 rna, Mrpl15 rna, Zc3h10 rna, Mob3b rna, Mt4 rna, Bdkrb1 rna, Hmox1 rna, 6030452D12Rik rna, Ubr3 rna, Ikbke rna, Ctnna1 rna, Dcaf7 rna, Kndc1 rna, Camk1g rna, Dcaf5 rna, Hira rna, Ranbp2 rna, Kpnb1 rna, Mink1 rna, BC025446 rna, 1700019G17Rik rna, Ddx17 rna, Taar9 rna, Pgf rna, Mapk8ip2 rna, Rps2 rna, Slc25a4 rna, Chid1 rna, Slc25a1 rna, Pycrl rna, Tmprss3 rna, Gm6460 rna, Draxin rna, Tnxb rna, Fus rna, Rangap1 rna, Stk17b rna, Gtpbp6 rna, Fgfr4 rna, Miox rna, 2310061C15Rik rna, Tnrc6c rna, Nlrc5 rna, Epn1 rna, Dlst rna, Neu1 rna, Asb13 rna, Rere rna, Luc7l2 rna, Srsf1 rna, Ccnc rna, Ebf4 rna, Chd4 rna, Mknk2 rna, Hadh rna, Scarf2 rna, 2310036O22Rik rna, Acsf2 rna, Cxcr4 rna, Ddi2 rna, Mtch2 rna, Zfp692 rna, Ifngr2 rna, March6 rna, Rundc3a rna, Snhg3 rna, Kpna2 rna, Sox15 rna, BC005537 rna, Hdac10 rna, Pcsk7 rna, Npm3 rna, Pfkl rna, Gabarap rna, Serpina10 rna, Ddx51 rna, Sdk2 rna, Csnk1g2 rna, Pi4ka rna, Rnf115 rna, Sumo3 rna, Gnpat rna, Masp2 rna, Tbrg4 rna, Vamp2 rna, Sdf2l1 rna, Alg9 rna, Cth rna, Parvg rna, Tssk5 rna, Sh3rf1 rna, Zranb2 rna, Sec24c rna, Recql5 rna, Psmd6 rna, Parl rna, Rsl24d1 rna, Rnf5 rna, Mdn1 rna, Rab4b rna, Rexo1 rna, Thumpd3 rna, Atp13a2 rna, Pou2af1 rna, Timm23 rna, Chd3 rna, Tmbim6 rna, Ifrd2 rna, Srsf5 rna, Gnas rna, Smg5 rna, Hnrnpab rna, Mal rna, Pex19 rna, Srpr rna, Rnf4 rna, Olfr1163 rna, Traf2 rna, Bap1 rna, Aspa rna, Shisa5 rna, Acaca rna, Ddx50 rna, Olfr684 rna, Rbx1 rna, Coq6 rna, Dtnb rna, Eif4g1 rna, Morc2a rna, Opn5 rna, Anapc2 rna, Lrrc33 rna, Rabggtb rna, Pdia6 rna, Tcf3 rna, Glt8d1 rna, Wdr61 rna, Inhbb rna, Adnp2 rna, Ilf3 rna, Ubp1 rna, Ranbp3 rna, R3hdm1 rna, Mcm7 rna, Xrn2 rna, Hiat1 rna, Mcm4 rna, Pa2g4 rna, P2rx4 rna, Dand5 rna, Slc29a1 rna, Elovl1 rna, Ccna2 rna, Rbm38 rna, Dtymk rna, Appbp2 rna, ORF61 rna, Mef2d rna, Mkrn1 rna, Tkt rna, Ddx49 rna, Dgkz rna, Amy1 rna, Nat10 rna, Ankzf1 rna, Cabin1 rna, Ptp4a2 rna, Lactb2 rna, Pml rna, Imp3 rna, Polr2d rna, Bst2 rna, Emd rna, 2010204K13Rik rna, D4Wsu53e rna, Lrrc71 rna, Rcl1 rna, Arhgap23 rna, Ahcy rna, Bhlhe40 rna, Cyb5r1 rna, Bag3 rna, Ivns1abp rna, Lphn1 rna, Ak2 rna, Spcs3 rna, Tug1 rna, Nedd8 rna, B4galt1 rna, Pitpnm2 rna, 2410001C21Rik rna, Actc1 rna, Rasal1 rna, Rnf123 rna, TDPOZ1 rna, 1300001I01Rik rna, Xrcc6bp1 rna, Rer1 rna, Cyb5b rna, Pcnp rna, Stmn1 rna, Nup62 rna, Gna11 rna, Ncapd2 rna, Dpp7 rna, Vipas39 rna, Arfgap1 rna, Cd72 rna, Mll2 rna, Klhdc2 rna, Mll3 rna, Rmnd1 rna, 2810008D09Rik rna, Wdr77 rna, Slc35c2 rna, Tlk2 rna, Pdcd6 rna, Irf3 rna, Rgl2 rna, Rrnad1 rna, Clk1 rna, BC005624 rna, Zcchc17 rna, Fermt3 rna, Dync1li1 rna, Ing4 rna, Ace rna, Mettl22 rna, Tef rna, Dnaja3 rna, Pafah1b3 rna, Pdcd11 rna, Atp2a1 rna, Sall1 rna, Ctsa rna, Atg4d rna, Rbm6 rna, Slc25a12 rna, Psmb7 rna, Dctn2 rna, Ino80 rna, Chtop rna, Fbxl3 rna, Bmi1 rna, Csnk1d rna, Arl1 rna, Clcn4-2 rna, Tuba3a rna, Oxct1 rna, Trim25 rna, Tbc1d23 rna, Pnp rna, Mbtd1 rna, Trim11 rna, Akt3 rna, Kif1c rna, Prpsap1 rna, Smap2 rna, Larp1 rna, Olfr456 rna, Supt4h1 rna, Spata2 rna, Uhrf1bp1l rna, Sae1 rna). rna immunoprecipitation, B cell, spleen, PMID 23553835